triethyllead acetate
Homo sapiens, Comparative Toxicogenomics Database, MeSH C033120

Triethyllead acetate results in decreased activity of protein:
- ALAD (PMID 2061546)

Interactions in context:
- triethyllead acetate inhibits the reaction [Dithiothreitol results in increased activity of ALAD protein] (PMID 2061546)
- triethyllead acetate inhibits the reaction [zinc chloride promotes the reaction [Dithiothreitol results in increased activity of ALAD protein]] (PMID 2061546)
